hispolon
Homo sapiens, Comparative Toxicogenomics Database, MeSH C103442

Hispolon results in decreased phosphorylation of protein:
- AKT1 (PMID 27037602)

Interactions in context:
- 2-(4-morpholinyl)-8-phenyl-4H-1-benzopyran-4-one promotes the reaction [hispolon results in decreased expression of and results in decreased activity of PLAU protein] (PMID 27037602)
- hispolon results in decreased expression of and results in decreased activity of PLAU protein (PMID 27037602)

Effects on cell and tissue processes:
- hispolon results in increased cell death, in Nasopharynx, Cell Line, Tumor (PMID 27037602)
- hispolon results in decreased cell population proliferation, in Nasopharynx, Cell Line, Tumor (PMID 27037602)
- 2-(4-morpholinyl)-8-phenyl-4H-1-benzopyran-4-one promotes the reaction [hispolon results in decreased wound healing, spreading of cells], in Nasopharynx, Cell Line, Tumor (PMID 27037602)
- hispolon results in decreased wound healing, spreading of cells, in Nasopharynx, Cell Line, Tumor (PMID 27037602)
